indole-3-acetaldehyde reductase (NADH)
EC 1.1.1.190
Class: Oxidoreductases > Acting on the CH-OH group of donors > With NAD+ or NADP+ as acceptor
Systematic name: (indol-3-yl)ethanol:NAD+ oxidoreductase
Also called: indoleacetaldehyde reductase; indole-3-acetaldehyde reductase (NADH); indole-3-ethanol:NAD+ oxidoreductase

## Reaction
  (indol-3-yl)ethanol + NAD+ = (indol-3-yl)acetaldehyde + NADH + H+

## Reactions in KEGG
  Indole-3-ethanol + NAD+ <=> Indole-3-acetaldehyde + NADH + H+ (R02679)

## Substrates
  (indol-3-yl)ethanol; NAD+

## Products
  (indol-3-yl)acetaldehyde; NADH; H+

## Pathways
  Tryptophan metabolism (map00380)

## History
  EC 1.1.1.190 created 1984

## References
  Brown HM and Purves WK. Isolation and characterization of indole-3-acetaldehyde reductases from Cucumis sativus. J Biol Chem 251:907-13 (1976) PMID:2607
